Regulon: CcpA regulon
Species: Streptococcus uberis 0140J
Database: RegPrecise 3
Biological process: Global catabolite repression
Effector: Fructose-1,6-bisphosphate; HPr, phosphocarrier protein
Regulator family: LacI
Regulator locus tag: SUB0536
Regulog: CcpA - Streptococcaceae
Regulator type: Transcription factor
Size: 139 genes in 61 operons
Method: comparative genomics reconstruction; positions are relative to the first gene's start codon

Regulated operons:
Operon aspC
  Site: ATGAAAGCGGTTAATA at -122 (score 4.5)
  aspC (SUB1529): Aspartate aminotransferase (EC 2.6.1.1)
Operon SPy0278
  Site: AAGATAGCGTTTTCTT at -64 (score 4.7)
  SPy0278 (SUB0338): Conserved hypothetical protein
Operon sacC
  Sites: TAATAAACGATTTAAT at -185 (score 4.1); GTGATAACGTTTTCTT at -75 (score 4.2)
  sacC (SUB0135): Fructanase (EC 3.2.1.80) / Levanase (EC 3.2.1.65)
Operon fbp
  Site: TTGTTTGCGCTTTCAT at -109 (score 4.4)
  fbp (SUB0619): Fructose-1,6-bisphosphatase, Bacillus type (EC 3.1.3.11)
Operon manR
  Site: TTGTAACCGTTTACAA at -118 (score 4.8)
  manR (SUB0041): Predicted N-acetylgalactosamine utilization transcriptional regulator ManR, GntR family
Operon yieF-frd2
  Sites: AAGAAAACGCAAACAT at -126 (score 4.3); ATGAAAACAGTTGCAT at -72 (score 4.1)
  yieF (SUB0907): Predicted NADH-dependent flavin oxidoreductase
  frd2 (SUB0908): Predicted NADPH-dependent FMN reductase
Operon SUB1370
  Site: CTGAAAGCGCTTGCAA at -95 (score 4.6)
  SUB1370: Hypothetical protein / zinc carboxypeptidase
Operon celB-celR-celA-SP_0309-celD
  Site: TTGAAAGCGTATACAC at -65 (score 4.2)
  celB (SUB0529): Cellobiose-specific PTS, component EIIB
  celR (SUB0530): Cellobiose utilization transcriptional regulator CelR, BglG family
  celA (SUB0531): Cellobiose-specific PTS, component EIIA
  SP_0309 (SUB0532): Conserved hypothetical protein
  celD (SUB0533): Cellobiose-specific PTS, component EIIC
Operon SDEG_1360-SDEG_1359
  Site: TTGACAGCGATTTCAT at -74 (score 4.6)
  SDEG_1360 (SUB1199): Hydrolase, haloacid dehalogenase-like family
  SDEG_1359 (SUB1198): Beta-hexosaminidase (EC 3.2.1.52)
Operon pepQ
  Site: TTGAAACCACTTTCAA at -115 (score 4.5)
  pepQ (SUB0535): Xaa-Pro dipeptidase (EC 3.4.13.9)
Operon treP-treA
  Site: TTGGAATCGATTACAA at -118 (score 4.3)
  treP (SUB1763): Trehalose-specific PTS system, IIABC components (EC 2.7.1.69)
  treA (SUB1762): Trehalose-6-phosphate hydrolase (EC 3.2.1.93)
Operon acoA-acoB
  Site: TAGAAAGCGGTTTTAA at -80 (score 4.6)
  acoA (SUB1103): Acetoin dehydrogenase E1 component alpha-subunit (EC 1.2.4.-)
  acoB (SUB1102): Acetoin dehydrogenase E1 component beta-subunit (EC 1.2.4.-)
Operon phnA
  Site: CTGATAACGCATTCAT at -88 (score 4.2)
  phnA (SUB0993): Zn-ribbon-containing protein involved in phosphonate metabolism
Operon ahpC-ahpF
  Site: AATCAAGCGCTTTCTT at -80 (score 4.3)
  ahpC (SUB1752): Alkyl hydroperoxide reductase protein C (EC 1.6.4.-)
  ahpF (SUB1753): Alkyl hydroperoxide reductase protein F (EC 1.6.4.-)
Operon typA
  Site: CTGAAAACATTTACAA at -94 (score 4.3)
  typA (SUB1296): GTP-binding protein TypA/BipA
Operon arcA
  Site: AAGTAAACGTATACAT at -189 (score 4.5)
  arcA (SUB1328): Arginine deiminase (EC 3.5.3.6)
Operon arcR
  Site: TTAGAAACGCTTACAA at -71 (score 4.4)
  arcR (SUB1329): Arginine catabolism (ADI pathway) transcriptional regulator ArcR, Crp-Fnr family
Operon pfk-pyk
  Site: ATTAAAACGTTAAATT at -36 (score 4.1)
  pfk (SUB1001): 6-phosphofructokinase (EC 2.7.1.11)
  pyk (SUB1000): Pyruvate kinase (EC 2.7.1.40)
Operon rheA
  Site: ATAAAAACCTTTTCAT at -70 (score 4.5)
  rheA (SUB1250): Cold-shock DEAD-box protein A
Operon manL
  Site: TTGAAAACGTTTTAAA at -130 (score 5)
  manL (SUB1482): PTS system, mannose-specific IIAB components
Operon lacR2
  Site: TAGTAATCGTTTGCAA at -156 (score 4.3)
  lacR2 (SUB1461): Lactose phosphotransferase system transcriptional regulator LacR, DeoR family
Operon ackA
  Site: CAGAAAACGATTTCAA at -28 (score 4.6)
  ackA (SUB0126): Acetate kinase (EC 2.7.2.1)
Operon atoB-atoD-atoA-bdhA-bdhP
  Site: AAGAAAGCGCTTTCTA at -40 (score 5.1)
  atoB (SUB1394): 3-ketoacyl-CoA thiolase (EC 2.3.1.16) / Acetyl-CoA acetyltransferase (EC 2.3.1.9)
  atoD (SUB1395): Butyrate-acetoacetate CoA-transferase subunit A (EC 2.8.3.9)
  atoA (SUB1396): Butyrate-acetoacetate CoA-transferase subunit B (EC 2.8.3.9)
  bdhA (SUB1397): D-beta-hydroxybutyrate dehydrogenase (EC 1.1.1.30)
  bdhP (SUB1398): D-beta-hydroxybutyrate permease
Operon coaA
  Site: TTGAAATGGTTTACAA at -219 (score 4.4)
  coaA (SUB0955): Pantothenate kinase (EC 2.7.1.33)
Operon pepD2
  Site: TTGGAAGCGCCTACAT at -32 (score 4.1)
  pepD2 (SUB1738): Dipeptidase (EC 3.4.-.-)
Operon gpmA
  Site: TTTGAAACGCTTTCAT at -133 (score 4.6)
  gpmA (SUB1263): 2,3-bisphosphoglycerate-dependent phosphoglycerate (EC 5.4.2.1)
Operon dhaK-dhaL-dhaM
  Site: CTGAAAGCGTAAACAA at -32 (score 4.1)
  dhaK (SUB0543): Phosphoenolpyruvate-dihydroxyacetone phosphotransferase (EC 2.7.1.121), dihydroxyacetone binding subunit DhaK
  dhaL (SUB0544): Phosphoenolpyruvate-dihydroxyacetone phosphotransferase (EC 2.7.1.121), ADP-binding subunit DhaL
  dhaM (SUB0545): Phosphoenolpyruvate-dihydroxyacetone phosphotransferase (EC 2.7.1.121), subunit DhaM; DHA-specific IIA component
Operon sorD-srlM-srlR-srlA-srlE-srlB
  Site: TTGTAAGCGTTTTATA at -48 (score 4.8)
  sorD (SUB1705): Sorbitol-6-phosphate 2-dehydrogenase (EC 1.1.1.140)
  srlM (SUB1704): Sorbitol operon transcription regulator
  srlR (SUB1703): Glucitol operon activator protein
  srlA (SUB1702): Glucitol/sorbitol-specific PTS system, IIC component (EC 2.7.1.69)
  srlE (SUB1701): Glucitol/sorbitol-specific PTS system, IIBC components (EC 2.7.1.69)
  srlB (SUB1700): Glucitol/sorbitol-specific PTS system, IIA component (EC 2.7.1.69)
Operon rbsR-rbsK-rbsD-rbsA-rbsC-rbsB
  Site: AAGAAAACGGTTACAA at -45 (score 4.8)
  rbsR (SUB1312): Ribose utilization transcriptional regulator, LacI family
  rbsK (SUB1311): Ribokinase (EC 2.7.1.15)
  rbsD (SUB1310): Ribose ABC transport system, high affinity permease RbsD (TC 3.A.1.2.1)
  rbsA (SUB1309): Ribose ABC transport system, ATP-binding protein RbsA (TC 3.A.1.2.1)
  rbsC (SUB1308): Ribose ABC transport system, permease protein RbsC (TC 3.A.1.2.1)
  rbsB (SUB1307): Ribose ABC transport system, periplasmic ribose-binding protein RbsB (TC 3.A.1.2.1)
Operon pck
  Site: TGGTAAGCGTTTTCCT at -56 (score 4.2)
  pck (SUB1583): Phosphoenolpyruvate carboxykinase (EC 4.1.1.49)
Operon eda2-uxaC-uxuA-kduD
  Site: AAGATAACGGTTTCAA at -30 (score 4.5)
  eda2 (SUB1204): 4-Hydroxy-2-oxoglutarate aldolase (EC 4.1.3.16) / 2-dehydro-3-deoxyphosphogluconate aldolase (EC 4.1.2.14)
  uxaC (SUB1203): Uronate isomerase (EC 5.3.1.12)
  uxuA (SUB1202): Mannonate dehydratase (EC 4.2.1.8)
  kduD (SUB1201): D-mannonate oxidoreductase (EC 1.1.1.57)
Operon ptsG-rgfB
  Site: TAGAAAACGCTTTACA at -120 (score 4.3)
  ptsG (SUB0236): PTS system glucose-specific EIICBA component (EC 2.7.1.69)
  rgfB (SUB0237): Exodeoxyribonuclease III (EC 3.1.11.2)
Operon treR
  Site: TTGTAATCGATTCCAA at -117 (score 4.3)
  treR (SUB1764): Trehalose utilization transcriptional regulator TreR, GntR family
Operon xylH-apbE
  Site: ATAATAGCGGTTTCAA at -75 (score 4.4)
  xylH (SUB0869): 4-oxalocrotonate tautomerase (EC 5.3.2.-); Xylose transport system permease protein xylH
  apbE (SUB0868): Predicted thiamine biosynthesis lipoprotein
Operon fdhC
  Site: ATGGAAGGGCTTGCAT at -78 (score 4)
  fdhC (SUB1260): Predicted formate transporter
Operon malE-malF-malG
  Site: CTGCAAACGGTTGCAT at -53 (score 3.9)
  malE (SUB1143): Maltose/maltodextrin ABC transporter, substrate-binding protein
  malF (SUB1144): Maltose/maltodextrin ABC transporter, permease protein 1
  malG (SUB1145): Maltose/maltodextrin ABC transporter, permease protein 2
Operon ccpA
  Site: TTGAAAGTGGTTTCAA at -72 (score 4.5)
  ccpA (SUB0536): Carbon catabolism global transcriptional regulator CcpA, LacI family
Operon nanR
  Site: TTGATAGGGCTTACAG at -28 (score 4)
  nanR (SUB1650): Sialic acid utilization transcriptional regulator NanR, RpiR family
Operon nanE-nanV-nanW-nanU-yjgK-nanA-nanK
  Site: TTGAAAACGCTTTATT at -76 (score 4.9)
  nanE (SUB1658): N-acetylmannosamine-6-phosphate 2-epimerase (EC 5.1.3.9)
  nanV (SUB1657): N-acetylneuraminate ABC transporter, permease protein 1
  nanW (SUB1656): N-acetylneuraminate ABC transporter, permease protein 2
  nanU (SUB1655): N-acetylneuraminate ABC transporter, substrate-binding protein
  yjgK (SUB1654): Conserved hypothetical protein
  nanA (SUB1653): N-acetylneuraminate lyase (EC 4.1.3.3)
  nanK (SUB1652): N-acetylmannosamine kinase (EC 2.7.1.60)
Operon raiA
  Site: ATGAAAACGGTATAAT at -59 (score 4.4)
  raiA (SUB1375): Ribosome-associated protein Y
Operon glpK-glpD-glpF
  Site: AAGAAACCGCTTACCT at -30 (score 4.3)
  glpK (SUB1433): Glycerol kinase (EC 2.7.1.30)
  glpD (SUB1432): Alpha-glycerophosphate oxidase (EC 1.1.3.21)
  glpF (SUB1431): Glycerol uptake facilitator protein
Operon mtlA-mtlR-mtlF-mtlD
  Site: ATGTCAGCGTTTCCAT at -54 (score 4.3)
  mtlA (SUB0997): Mannitol-specific PTS system, IIBC component (EC 2.7.1.69)
  mtlR (SUB0996): Mannitol operon antiterminator, BglG family
  mtlF (SUB0995): Mannitol-specific PTS system, mannitol-specific IIA component (EC 2.7.1.69)
  mtlD (SUB0994): Mannitol-1-phosphate 5-dehydrogenase (EC 1.1.1.17)
Operon pgm
  Site: ATGAAAGCGGTTAATA at -34 (score 4.5)
  pgm (SUB0946): Phosphoglucomutase (EC 5.4.2.2)
Operon bgaC-agaB-agaC-agaD-agaE
  Site: TTGTAAACGGTTACAA at -34 (score 4.8)
  bgaC (SUB0042): Beta-galactosidase (EC 3.2.1.23)
  agaB (SUB0043): Predicted galactosamine-specific PTS, EIIB component (EC 2.7.1.69)
  agaC (SUB0044): Predicted galactosamine-specific PTS, EIIC component (EC 2.7.1.69)
  agaD (SUB0045): Predicted galactosamine-specific PTS, EIID component (EC 2.7.1.69)
  agaE (SUB0046): Predicted galactosamine-specific PTS, EIIA component (EC 2.7.1.69)
Operon atpE-atpB-atpF-atpH-atpA-atpG-atpD-atpC
  Site: AAGAAAGCGTAATCAA at -94 (score 4.4)
  atpE (SUB0666): ATP synthase C chain (EC 3.6.3.14)
  atpB (SUB0667): ATP synthase A chain (EC 3.6.3.14)
  atpF (SUB0668): ATP synthase B chain (EC 3.6.3.14)
  atpH (SUB0669): ATP synthase delta chain (EC 3.6.3.14)
  atpA (SUB0670): ATP synthase alpha chain (EC 3.6.3.14)
  atpG (SUB0671): ATP synthase gamma chain (EC 3.6.3.14)
  atpD (SUB0672): ATP synthase beta chain (EC 3.6.3.14)
  atpC (SUB0673): ATP synthase epsilon chain (EC 3.6.3.14)
Operon gabD
  Site: TTGAAATCGTTACCAA at -56 (score 4.3)
  gabD (SUB1058): Succinate-semialdehyde dehydrogenase [NAD] (EC 1.2.1.24); Succinate-semialdehyde dehydrogenase [NADP+] (EC 1.2.1.16)
Operon glpF2
  Site: AAGTAAACGTTTTTAT at -101 (score 4.7)
  glpF2 (SUB1573): Glycerol uptake facilitator protein
Operon glgB-glgC-glgD-glgA
  Site: TGATAAGCGTTTTCAA at -144 (score 4.3)
  glgB (SUB0661): 1,4-alpha-glucan (glycogen) branching enzyme, GH-13-type (EC 2.4.1.18)
  glgC (SUB0662): Glucose-1-phosphate adenylyltransferase (EC 2.7.7.27)
  glgD (SUB0663): Glucose-1-phosphate adenylyltransferase (EC 2.7.7.27)
  glgA (SUB0664): Glycogen synthase, ADP-glucose transglucosylase (EC 2.4.1.21)
Operon gatA-gatB-gatC-lacA1-lacB1-lacC1-lacD1
  Site: TTGCAAACGATTACTA at -75 (score 4.3)
  gatA (SUB1460): PTS system, galactose-specific IIA component (EC 2.7.1.69)
  gatB (SUB1459): PTS system, galactose-specific IIB component (EC 2.7.1.69)
  gatC (SUB1458): PTS system, galactose-specific IIC component (EC 2.7.1.69)
  lacA1 (SUB1457): Galactose-6-phosphate isomerase, LacA subunit (EC 5.3.1.26)
  lacB1 (SUB1456): Galactose-6-phosphate isomerase, LacB subunit (EC 5.3.1.26)
  lacC1 (SUB1455): Putative tagatose-6-phosphate kinase
  lacD1 (SUB1454): Tagatose 1,6-diphosphate aldolase (EC 4.1.2.40)
Operon ptsH-ptsI
  Sites: AAGAAAACATTTCAAA at -137 (score 3.8); TTGTAAGGGTTACCAT at -60 (score 3.9)
  ptsH (SUB1223): Phosphotransferase system, HPr-related protein
  ptsI (SUB1222): Phosphoenolpyruvate-protein kinase, PTS system component (EC 2.7.3.9)
Operon naoX
  Site: TTGGAAGCGTTTTATT at -72 (score 4.5)
  naoX (SUB0877): Predicted NADH oxidase
Operon pflA
  Site: GTAAAAACGGTTACAA at -33 (score 4)
  pflA (SUB0417): Pyruvate formate-lyase activating enzyme (EC 1.97.1.4)
Operon pepX
  Site: ATAAAAACGTTTACTT at -37 (score 4.7)
  pepX (SUB1574): Xaa-Pro dipeptidyl-peptidase
Operon aat
  Site: TTGAAAGCTATTTAAT at -176 (score 4.1)
  aat (SUB0687): Aspartate aminotransferase (EC 2.6.1.1)
Operon fruR-fruB-fruA
  Site: TTGTAACCGATTTCAG at -60 (score 4.4)
  fruR (SUB0748): Fructose utilization transcriptional regulator FruR, DeoR family
  fruB (SUB0749): 1-phosphofructokinase (EC 2.7.1.56)
  fruA (SUB0750): Fructose-specific PTS system, IIABC component (EC 2.7.1.69)
Operon yscN
  Site: CGGAAATCGTTTTCAA at -59 (score 4.3)
  yscN (SUB1533): Predicted oxidoreductase, aldo/keto reductase family
Operon tkt
  Sites: TAAAAAAGGATTTCTA at -103 (score 3.9); CGGAAAACGTTTAATT at -46 (score 3.9)
  tkt (SUB1427): Transketolase (EC 2.2.1.1)
Operon sgaT-sgaB-sgaC-sgaH-sgaU-sgaE
  Site: TTTAAAACGCTTTCAC at -76 (score 4.5)
  sgaT (SUB1727): Ascorbate-specific PTS system, IIC component
  sgaB (SUB1726): Ascorbate-specific PTS system, IIB component (EC 2.7.1.69)
  sgaC (SUB1725): Ascorbate-specific PTS system, IIA component (EC 2.7.1.-)
  sgaH (SUB1724): 3-keto-L-gulonate 6-phosphate decarboxylase (EC 4.1.1.85)
  sgaU (SUB1723): L-xylulose 5-phosphate 3-epimerase (EC 5.1.3.-)
  sgaE (SUB1722): L-ribulose-5-phosphate 4-epimerase (EC 5.1.3.4)
Operon susT1-susT2-susX-susH
  Site: CAGAAAGCGCTATCAA at -149 (score 4.6)
  susT1 (SUB0304): Fructooligosaccharides ABC transporter, permease protein 1
  susT2 (SUB0305): Fructooligosaccharides ABC transporter, permease protein 2
  susX (SUB0306): Fructooligosaccharides ABC transporter, substrate-binding protein
  susH (SUB0307): Fructooligosaccharides hydrolase
Operon malR
  Site: TTGAAAAGGGATTCTT at -85 (score 3.9)
  malR (SUB0235): Maltose utilization transcriptional regulator MalR, LacI family
Operon lacT-lacF-lacE-lacG
  Site: CAGAAAGGGTTTACAA at -182 (score 4.2)
  lacT (SUB0797): Predicted transcription antiterminator LacT, BglG family
  lacF (SUB0798): Lactose-specific PTS system, IIA component (EC 2.7.1.69)
  lacE (SUB0799): Lactose-specific PTS system, IIBC component (EC 2.7.1.69)
  lacG (SUB0800): 6-phospho-beta-galactosidase (EC 3.2.1.85)
